Kinetic measurements of one enzymatic reaction
Ophiophagus hannah: L-amino-acid oxidase (EC 1.4.3.2).
  forward direction; rate law Michaelis-Menten; pH 8.5, 25 °C; concentration(unknown compound) 0.005 mg/ml, kcat/Km(L-Proline) 13 M^-1 s^-1, Km(L-Proline) 0.005 M, kcat 0.1 s^-1
Schizosaccharomyces pombe: L-pipecolate oxidase (EC 1.5.3.7), fap1 (O43029). Source: Characterization of two fructosyl-amino acid oxidase homologs of Schizosaccharomyces pombe (PMID 16233628).
  forward direction; recombinant; pH 8, 30 °C; Km(L-Proline) 0.0335 M, Vmax 0.0001575 mol s^-1 g^-1

Reaction: H2O + L-Proline + O2 <-> NH3 + H2O2 + 2-Oxopentanoate (SABIO-RK)